Relations of Homo sapiens VTI1BP2 in Comparative Toxicogenomics Database, through Pathway Commons

VTI1BP2 is affected by S-(1,2-dichlorovinyl)-L-cysteine [PMID 35811015]; lipopolysaccharide [PMID 35811015].